# RAD51-associated protein 1
KEGG ortholog K20778
Symbol: RAD51AP1

Functional classification
KEGG Orthology (KO) > Brite Hierarchies > Protein families: genetic information processing > DNA repair and recombination proteins
DNA repair and recombination proteins > Eukaryotic type > DSBR (double strand breaks repair) > HR (homologous recombination) > Other HR factors

Genes in model organisms
Homo sapiens (human): RAD51AP1
Mus musculus (house mouse): Rad51ap1
Rattus norvegicus (rat): Rad51ap1
Danio rerio (zebrafish): rad51ap1

References
Kovalenko OV et al. A novel nucleic acid-binding protein that interacts with human rad51 recombinase. Nucleic Acids Res 25:4946-53 (1997) PMID:9396801
